MNXR113423: reaction in the MetaNetX namespace

Reaction: H(+) (MNXM1) + O2 (MNXM735438) + NADPH (MNXM738702) + (Z)-2-methylpropanal oxime (MNXM9512) = 2-hydroxy-2-methylpropanenitrile (MNXM2066) + NADP(+) (MNXM5) + 2 H2O (WATER)
Mass and charge balanced.
Compounds:
- H(+) (MNXM1; mnx:PROTON), H, charge 1, SMILES [H+]
- O2 (MNXM735438; chebi:15379), O2, charge 0, SMILES O=O
- NADPH (MNXM738702; chebi:57783), C21H26N7O17P3, charge -4, SMILES NC(=O)C1=CN([C@@H]2O[C@H](COP(=O)([O-])OP(=O)([O-])OC[C@H]3O[C@@H](N4C=NC5=C4N=CN=C5N)[C@H](OP(=O)([O-])[O-])[C@@H]3O)[C@@H](O)[C@H]2O)C=CC1
- (Z)-2-methylpropanal oxime (MNXM9512; chebi:61144), C4H9NO, charge 0, SMILES CC(C)/C=N\O
- 2-hydroxy-2-methylpropanenitrile (MNXM2066; chebi:15348), C4H7NO, charge 0, SMILES CC(C)(O)C#N
- NADP(+) (MNXM5; chebi:58349), C21H25N7O17P3, charge -3, SMILES NC(=O)C1=CC=C[N+]([C@@H]2O[C@H](COP(=O)([O-])OP(=O)([O-])OC[C@H]3O[C@@H](N4C=NC5=C4N=CN=C5N)[C@H](OP(=O)([O-])[O-])[C@@H]3O)[C@@H](O)[C@H]2O)=C1
- H2O (WATER; mnx:WATER), H2O, charge 0, SMILES [H]O[H]

The same reaction in each source database:
- KEGG R10038: (Z)-2-Methylpropanal oxime + NADPH + H+ + Oxygen <=> Acetone cyanohydrin + NADP+ + 2 H2O
- ModelSEED rxn39976: NADPH + O2 + H+ + (Z)-2-methylpropanal-oxime = 2 H2O + NADP + Acetone cyanhydrin
